Pathway figure: MSH biosynthetic pathway
Paper: Drug Targets in Mycobacterial Sulfur Metabolism. Devayani P. Bhave, et al. Infect Disord Drug Targets. ;7(2):140-158. PMC3106421, F5
